Plant Extracts (part 8 of 21)
Homo sapiens, Comparative Toxicogenomics Database, MeSH D010936

- [Plant Extracts co-treated with Resveratrol] results in decreased expression of HID1 mRNA (PMID 23557933)
- [Plant Extracts co-treated with Resveratrol] results in decreased expression of HIF3A mRNA (PMID 23557933)
- [Plant Extracts co-treated with Resveratrol] results in increased expression of HIGD1A mRNA (PMID 23557933)
- [Plant Extracts co-treated with Resveratrol] results in increased expression of HIKESHI mRNA (PMID 23557933)
- [Plant Extracts co-treated with Resveratrol] results in increased expression of HINT3 mRNA (PMID 23557933)
- [Plant Extracts co-treated with Resveratrol] results in decreased expression of HJV mRNA (PMID 23557933)
- [Plant Extracts co-treated with Resveratrol] results in increased expression of HLA-F mRNA (PMID 23557933)
- [Plant Extracts co-treated with Resveratrol] results in increased expression of HLTF mRNA (PMID 23557933)
- [Plant Extracts co-treated with Resveratrol] results in increased expression of HMBS mRNA (PMID 23557933)
- [Plant Extracts co-treated with Resveratrol] results in decreased expression of HMCN2 mRNA (PMID 23557933)
- [Plant Extracts co-treated with Resveratrol] results in decreased expression of HMGA1 mRNA (PMID 23557933)
- [Plant Extracts co-treated with Resveratrol] results in increased expression of HMGB1 mRNA (PMID 23557933)
- [Plant Extracts co-treated with Resveratrol] results in increased expression of HMGB1P1 mRNA (PMID 23557933)
- [Plant Extracts co-treated with Resveratrol] results in increased expression of HMGB2 mRNA (PMID 23557933)
- [Plant Extracts co-treated with Resveratrol] results in increased expression of HMGCR mRNA (PMID 23557933)
- [Plant Extracts co-treated with Resveratrol] results in increased expression of HMGCS1 mRNA (PMID 23557933)
- [Plant Extracts co-treated with Resveratrol] results in increased expression of HMGN1 mRNA (PMID 23557933)
- 2-(2-amino-3-methoxyphenyl)-4H-1-benzopyran-4-one inhibits the reaction [Plant Extracts results in increased expression of HMOX1 protein] (PMID 21840424, 30626086)
- 2-(4-morpholinyl)-8-phenyl-4H-1-benzopyran-4-one inhibits the reaction [Plant Extracts results in increased expression of HMOX1 protein] (PMID 21840424)
- Cycloheximide inhibits the reaction [Plant Extracts results in increased expression of HMOX1 protein] (PMID 21840424)
- Dactinomycin inhibits the reaction [Plant Extracts results in increased expression of HMOX1 protein] (PMID 21840424)
- MAPK3 mRNA inhibits the reaction [Plant Extracts results in increased expression of HMOX1 protein] (PMID 21840424)
- NFE2L2 mRNA affects the reaction [Plant Extracts results in increased expression of HMOX1 protein] (PMID 21840424)
- Plant Extracts inhibits the reaction [Lipopolysaccharides results in increased expression of HMOX1 mRNA] (PMID 24001438)
- Plant Extracts inhibits the reaction [Oxygen deficiency results in increased expression of HMOX1 mRNA] (PMID 23452621)
- Plant Extracts inhibits the reaction [tert-Butylhydroperoxide results in decreased expression of HMOX1 protein] (PMID 27050144)
- rottlerin inhibits the reaction [Plant Extracts results in increased expression of HMOX1 protein] (PMID 30626086)
- SB 203580 inhibits the reaction [Plant Extracts results in increased expression of HMOX1 protein] (PMID 30626086)
- [Plant Extracts co-treated with Resveratrol] results in decreased expression of HMX3 mRNA (PMID 23557933)
- [Plant Extracts co-treated with Resveratrol] results in increased expression of HNMT mRNA (PMID 23557933)
- [Plant Extracts co-treated with Resveratrol] results in increased expression of HNRNPA1 mRNA (PMID 23557933)
- [Plant Extracts co-treated with Resveratrol] results in increased expression of HNRNPA2B1 mRNA (PMID 23557933)
- [Plant Extracts co-treated with Resveratrol] results in increased expression of HNRNPA3 mRNA (PMID 23557933)
- [Plant Extracts co-treated with Resveratrol] results in increased expression of HNRNPAB mRNA (PMID 23557933)
- [Plant Extracts co-treated with Resveratrol] results in decreased expression of HNRNPC mRNA (PMID 23557933)
- [Plant Extracts co-treated with Resveratrol] results in increased expression of HNRNPC mRNA (PMID 23557933)
- [Plant Extracts co-treated with Resveratrol] results in decreased expression of HNRNPCL1 mRNA (PMID 23557933)
- [Plant Extracts co-treated with Resveratrol] results in increased expression of HNRNPH1 mRNA (PMID 23557933)
- [Plant Extracts co-treated with Resveratrol] results in increased expression of HNRNPH2 mRNA (PMID 23557933)
- [Plant Extracts co-treated with Resveratrol] results in increased expression of HNRNPH3 mRNA (PMID 23557933)
- [Plant Extracts co-treated with Resveratrol] results in increased expression of HNRNPM mRNA (PMID 23557933)
- [Plant Extracts co-treated with Resveratrol] results in increased expression of HNRNPR mRNA (PMID 23557933)
- [Plant Extracts co-treated with Resveratrol] results in increased expression of HNRNPU mRNA (PMID 23557933)
- [Plant Extracts co-treated with Resveratrol] results in increased expression of HNRNPUL2 mRNA (PMID 23557933)
- [Plant Extracts co-treated with Resveratrol] results in increased expression of HOOK1 mRNA (PMID 23557933)
- [Plant Extracts co-treated with Resveratrol] results in increased expression of HOOK3 mRNA (PMID 23557933)
- Plant Extracts affects the reaction [Lipopolysaccharides affects the expression of HOPX mRNA] (PMID 28070326)
- HOTAIR mutant form inhibits the reaction [Plant Extracts analog results in increased expression of POU5F1 protein] (PMID 25447409)
- HOTAIR mutant form inhibits the reaction [Plant Extracts analog results in increased expression of PROM1 mRNA] (PMID 25447409)
- HOTAIR mutant form inhibits the reaction [Plant Extracts analog results in increased expression of VIM protein] (PMID 25447409)
- STAT3 mutant form inhibits the reaction [Plant Extracts analog results in increased expression of HOTAIR mRNA] (PMID 25447409)
- [Plant Extracts co-treated with Resveratrol] results in decreased expression of HOXA1 mRNA (PMID 23557933)
- [Plant Extracts co-treated with Resveratrol] results in decreased expression of HOXA13 mRNA (PMID 23557933)
- [Plant Extracts co-treated with Resveratrol] results in decreased expression of HOXA3 mRNA (PMID 23557933)
- [Plant Extracts co-treated with Resveratrol] results in decreased expression of HOXB1 mRNA (PMID 23557933)
- [Plant Extracts co-treated with Resveratrol] results in decreased expression of HOXB5 mRNA (PMID 23557933)
- [Plant Extracts co-treated with Resveratrol] results in decreased expression of HOXB6 mRNA (PMID 23557933)
- [Plant Extracts co-treated with Resveratrol] results in decreased expression of HOXC8 mRNA (PMID 23557933)
- [Plant Extracts co-treated with Resveratrol] results in decreased expression of HOXD1 mRNA (PMID 23557933)
- [Plant Extracts co-treated with Resveratrol] results in decreased expression of HOXD11 mRNA (PMID 23557933)
- [Plant Extracts co-treated with Resveratrol] results in decreased expression of HOXD12 mRNA (PMID 23557933)
- [Plant Extracts co-treated with Resveratrol] results in decreased expression of HOXD13 mRNA (PMID 23557933)
- [Plant Extracts co-treated with Resveratrol] results in decreased expression of HPCA mRNA (PMID 23557933)
- [Plant Extracts co-treated with Resveratrol] results in decreased expression of HPCAL1 mRNA (PMID 23557933)
- [Plant Extracts co-treated with Resveratrol] results in decreased expression of HPD mRNA (PMID 23557933)
- [Plant Extracts co-treated with Resveratrol] results in increased expression of HPF1 mRNA (PMID 23557933)
- [Plant Extracts co-treated with Resveratrol] results in decreased expression of HPN mRNA (PMID 23557933)
- [Plant Extracts co-treated with Resveratrol] results in increased expression of HPS3 mRNA (PMID 23557933)
- [Plant Extracts co-treated with Resveratrol] results in increased expression of HPSE mRNA (PMID 23557933)
- [Plant Extracts co-treated with Resveratrol] results in decreased expression of HPSE2 mRNA (PMID 23557933)
- [Plant Extracts co-treated with Resveratrol] results in decreased expression of HR mRNA (PMID 23557933)
- [Plant Extracts co-treated with Resveratrol] results in decreased expression of HRH1 mRNA (PMID 23557933)
- [Plant Extracts co-treated with Resveratrol] results in decreased expression of HS3ST1 mRNA (PMID 23557933)
- [Plant Extracts co-treated with Resveratrol] results in decreased expression of HS3ST2 mRNA (PMID 23557933)
- [Plant Extracts co-treated with Resveratrol] results in decreased expression of HS3ST4 mRNA (PMID 23557933)
- [Plant Extracts co-treated with Resveratrol] results in decreased expression of HS3ST6 mRNA (PMID 23557933)
- [Plant Extracts co-treated with Resveratrol] results in increased expression of HSBP1 mRNA (PMID 23557933)
- [Plant Extracts co-treated with Resveratrol] results in decreased expression of HSD11B2 mRNA (PMID 23557933)
- [Plant Extracts co-treated with Resveratrol] results in decreased expression of HSD17B1 mRNA (PMID 23557933)
- [Plant Extracts co-treated with Resveratrol] results in increased expression of HSD17B12 mRNA (PMID 23557933)
- [Plant Extracts co-treated with Resveratrol] results in increased expression of HSD17B4 mRNA (PMID 23557933)
- [Plant Extracts co-treated with Resveratrol] results in decreased expression of HSD3B7 mRNA (PMID 23557933)
- [Plant Extracts co-treated with Resveratrol] results in increased expression of HSDL2 mRNA (PMID 23557933)
- [Plant Extracts co-treated with Resveratrol] results in decreased expression of HSP90AB5P mRNA (PMID 23557933)
- [Plant Extracts co-treated with Resveratrol] results in decreased expression of HSP90B2P mRNA (PMID 23557933)
- [Plant Extracts co-treated with Resveratrol] results in increased expression of HSP90B2P mRNA (PMID 23557933)
- [Plant Extracts co-treated with Resveratrol] results in decreased expression of HSPA12A mRNA (PMID 23557933)
- [Plant Extracts co-treated with Resveratrol] results in increased expression of HSPA14 mRNA (PMID 23557933)
- [Plant Extracts co-treated with Resveratrol] results in increased expression of HSPA4 mRNA (PMID 23557933)
- [Plant Extracts co-treated with Resveratrol] results in increased expression of HSPA5 mRNA (PMID 23557933)
- [Plant Extracts co-treated with Resveratrol] results in increased expression of HSPA9 mRNA (PMID 23557933)
- [Plant Extracts co-treated with Resveratrol] results in decreased expression of HSPB1 mRNA (PMID 23557933)
- [Plant Extracts co-treated with Resveratrol] results in decreased expression of HSPB6 mRNA (PMID 23557933)
- [Plant Extracts co-treated with Resveratrol] results in decreased expression of HSPB7 mRNA (PMID 23557933)
- [Plant Extracts co-treated with Resveratrol] results in decreased expression of HSPB9 mRNA (PMID 23557933)
- [Plant Extracts co-treated with Resveratrol] results in increased expression of HSPBAP1 mRNA (PMID 23557933)
- [Plant Extracts co-treated with Resveratrol] results in decreased expression of HSPG2 mRNA (PMID 23557933)
- [Plant Extracts co-treated with Resveratrol] results in increased expression of HSPH1 mRNA (PMID 23557933)
- [Plant Extracts co-treated with Resveratrol] results in increased expression of HTATSF1 mRNA (PMID 23557933)
- [Plant Extracts co-treated with Resveratrol] results in decreased expression of HTR1B mRNA (PMID 23557933)
- [Plant Extracts co-treated with Resveratrol] results in decreased expression of HTR1D mRNA (PMID 23557933)
- [Plant Extracts co-treated with Resveratrol] results in decreased expression of HTR1E mRNA (PMID 23557933)
- [Plant Extracts co-treated with Resveratrol] results in decreased expression of HTR3E mRNA (PMID 23557933)
- [Plant Extracts co-treated with Resveratrol] results in decreased expression of HTR6 mRNA (PMID 23557933)
- [Plant Extracts co-treated with Resveratrol] results in decreased expression of HYAL1 mRNA (PMID 23557933)
- [Plant Extracts co-treated with Resveratrol] results in decreased expression of HYAL3 mRNA (PMID 23557933)
- [Plant Extracts co-treated with Resveratrol] results in decreased expression of HYDIN mRNA (PMID 23557933)
- [Plant Extracts co-treated with Resveratrol] results in increased expression of IARS1 mRNA (PMID 23557933)
- [Plant Extracts co-treated with Resveratrol] results in increased expression of IARS2 mRNA (PMID 23557933)
- [Plant Extracts co-treated with Resveratrol] results in increased expression of IBTK mRNA (PMID 23557933)
- Plant Extracts inhibits the reaction [Hydrogen Peroxide results in increased expression of ICAM1 mRNA] (PMID 25305479)
- Plant Extracts inhibits the reaction [Hydrogen Peroxide results in increased expression of ICAM1 protein] (PMID 25305479)
- Plant Extracts inhibits the reaction [IFNG protein results in increased expression of ICAM1 mRNA] (PMID 19103272)
- Plant Extracts inhibits the reaction [IFNG protein results in increased expression of ICAM1 protein] (PMID 19103272)
- [Plant Extracts co-treated with Resveratrol] results in increased expression of ICAM2 mRNA (PMID 23557933)
- [Plant Extracts co-treated with Resveratrol] results in increased expression of ICAM3 mRNA (PMID 23557933)
- [Plant Extracts co-treated with Resveratrol] results in increased expression of ICE1 mRNA (PMID 23557933)
- [Plant Extracts co-treated with Resveratrol] results in increased expression of ICE2 mRNA (PMID 23557933)
- [Plant Extracts co-treated with Resveratrol] results in increased expression of ICMT mRNA (PMID 23557933)
- [Plant Extracts co-treated with Resveratrol] results in increased expression of IDH1 mRNA (PMID 23557933)
- [Plant Extracts co-treated with Resveratrol] results in decreased expression of IER3 mRNA (PMID 23557933)
- [Plant Extracts co-treated with Resveratrol] results in increased expression of IER3IP1 mRNA (PMID 23557933)
- [Plant Extracts co-treated with Resveratrol] results in decreased expression of IER5L mRNA (PMID 23557933)
- [Plant Extracts co-treated with Resveratrol] results in decreased expression of IFI27L1 mRNA (PMID 23557933)
- [Plant Extracts co-treated with Resveratrol] results in decreased expression of IFI35 mRNA (PMID 23557933)
- [Plant Extracts co-treated with Resveratrol] results in increased expression of IFI35 mRNA (PMID 23557933)
- Plant Extracts affects the reaction [Lipopolysaccharides affects the expression of IFI44 mRNA] (PMID 28070326)
- [Plant Extracts co-treated with Resveratrol] results in increased expression of IFI44 mRNA (PMID 23557933)
- Plant Extracts affects the reaction [Lipopolysaccharides affects the expression of IFIH1 mRNA] (PMID 28070326)
- [Plant Extracts co-treated with Resveratrol] results in increased expression of IFIH1 mRNA (PMID 23557933)
- Plant Extracts affects the reaction [Lipopolysaccharides affects the expression of IFIT1 mRNA] (PMID 28070326)
- Plant Extracts affects the reaction [Lipopolysaccharides affects the expression of IFIT3 mRNA] (PMID 28070326)
- Plant Extracts affects the reaction [Lipopolysaccharides affects the expression of IFIT5 mRNA] (PMID 28070326)
- [Plant Extracts co-treated with Resveratrol] results in decreased expression of IFITM1 mRNA (PMID 23557933)
- [Plant Extracts co-treated with Resveratrol] results in decreased expression of IFITM5 mRNA (PMID 23557933)
- Plant Extracts inhibits the reaction [Oxygen deficiency results in increased expression of IFNA1 mRNA] (PMID 23452621)
- [Plant Extracts co-treated with Resveratrol] results in increased expression of IFNAR2 mRNA (PMID 23557933)
- [Plant Extracts co-treated with Resveratrol] results in decreased expression of IFNB1 mRNA (PMID 23557933)
- Plant Extracts inhibits the reaction [Oxygen deficiency results in increased expression of IFNG mRNA] (PMID 23452621)
- [Plant Extracts co-treated with Resveratrol] results in decreased expression of IFNL2 mRNA (PMID 23557933)
- [Plant Extracts co-treated with Resveratrol] results in decreased expression of IFNL3 mRNA (PMID 23557933)
- [Plant Extracts co-treated with Resveratrol] results in increased expression of IFT25 mRNA (PMID 23557933)
- [Plant Extracts co-treated with Resveratrol] results in increased expression of IFT46 mRNA (PMID 23557933)
- [Plant Extracts co-treated with Resveratrol] results in increased expression of IFT57 mRNA (PMID 23557933)
- [Plant Extracts co-treated with Resveratrol] results in increased expression of IFT80 mRNA (PMID 23557933)
- [Plant Extracts co-treated with Resveratrol] results in increased expression of IFT88 mRNA (PMID 23557933)
- [Plant Extracts co-treated with Resveratrol] results in decreased expression of IGDCC3 mRNA (PMID 23557933)
- [Plant Extracts co-treated with Resveratrol] results in decreased expression of IGF2-AS mRNA (PMID 23557933)
- [Plant Extracts co-treated with Resveratrol] results in decreased expression of IGFALS mRNA (PMID 23557933)
- [Plant Extracts co-treated with Resveratrol] results in decreased expression of IGFBP1 mRNA (PMID 23557933)
- [Plant Extracts co-treated with Resveratrol] results in decreased expression of IGFBP4 mRNA (PMID 23557933)
- [Plant Extracts co-treated with Resveratrol] results in decreased expression of IGFBPL1 mRNA (PMID 23557933)
- [Plant Extracts co-treated with Resveratrol] results in decreased expression of IGFL1 mRNA (PMID 23557933)
- [Plant Extracts co-treated with Resveratrol] results in increased expression of IGIP mRNA (PMID 23557933)
- [Plant Extracts co-treated with Resveratrol] results in increased expression of IGSF6 mRNA (PMID 23557933)
- [Plant Extracts co-treated with Resveratrol] results in decreased expression of IGSF9 mRNA (PMID 23557933)
- [Plant Extracts co-treated with Resveratrol] results in increased expression of IKBKB mRNA (PMID 23557933)
- Plant Extracts inhibits the reaction [Oxygen deficiency results in increased expression of IKBKB mRNA] (PMID 23452621)
- Plant Extracts inhibits the reaction [Oxygen deficiency results in increased expression of IKBKG mRNA] (PMID 23452621)
- [Plant Extracts co-treated with Resveratrol] results in decreased expression of IKZF4 mRNA (PMID 23557933)
- Plant Extracts inhibits the reaction [Lipopolysaccharides results in decreased expression of IL10 mRNA] (PMID 37664926)
- Plant Extracts inhibits the reaction [Oxygen deficiency results in increased expression of IL10 mRNA] (PMID 23452621)
- Plant Extracts inhibits the reaction [Oxygen deficiency results in increased expression of IL12A mRNA] (PMID 23452621)
- Plant Extracts inhibits the reaction [Oxygen deficiency results in increased expression of IL12B mRNA] (PMID 23452621)
- [Plant Extracts co-treated with Resveratrol] results in decreased expression of IL13 mRNA (PMID 23557933)
- [Plant Extracts co-treated with Resveratrol] results in decreased expression of IL17C mRNA (PMID 23557933)
- [Plant Extracts results in increased abundance of Cannabinoids] inhibits the reaction [TNF protein results in increased expression of IL17C mRNA] (PMID 31250491)
- [Plant Extracts co-treated with Resveratrol] results in decreased expression of IL17F mRNA (PMID 23557933)
- [Plant Extracts co-treated with Resveratrol] results in decreased expression of IL18BP mRNA (PMID 23557933)
- IL1A gene SNP affects the reaction [Plant Extracts results in decreased expression of IL1B protein] (PMID 17884346)
- [Plant Extracts results in increased abundance of Cannabinoids] inhibits the reaction [TNF protein results in increased expression of IL1A mRNA] (PMID 31250491)
- IL1B gene SNP affects the reaction [Plant Extracts results in decreased expression of IL1B protein] (PMID 17884346, 17884346)
- [Plant Extracts co-treated with Resveratrol] results in decreased expression of IL1B mRNA (PMID 23557933)
- Plant Extracts inhibits the reaction [Lipopolysaccharides results in increased expression of IL1B protein] (PMID 21840424)
- Plant Extracts inhibits the reaction [Lipopolysaccharides results in increased secretion of IL1B protein] (PMID 29217270)
- Plant Extracts inhibits the reaction [TNF protein results in decreased expression of IL1B mRNA] (PMID 25449198)
- [Plant Extracts results in increased abundance of Cannabinoids] inhibits the reaction [TNF protein results in increased expression of IL1B mRNA] (PMID 31250491)
- [Resveratrol co-treated with Plant Extracts] inhibits the reaction [[Dietary Fats co-treated with Dietary Carbohydrates] results in increased expression of IL1B mRNA] (PMID 21289251)
- tin protoporphyrin IX inhibits the reaction [Plant Extracts inhibits the reaction [Lipopolysaccharides results in increased expression of IL1B protein]] (PMID 21840424)
- [Plant Extracts results in increased abundance of Cannabinoids] inhibits the reaction [TNF protein results in decreased expression of IL1R1 mRNA] (PMID 31250491)
- [Plant Extracts results in increased abundance of Cannabinoids] inhibits the reaction [TNF protein results in increased expression of IL1RN mRNA] (PMID 31250491)
- Plant Extracts results in decreased expression of and results in decreased secretion of IL2 protein (PMID 19761891)
- sodium arsenite affects the reaction [Plant Extracts results in increased expression of IL2 mRNA] (PMID 21281968)
- sodium arsenite inhibits the reaction [Plant Extracts results in increased secretion of IL2 protein] (PMID 21281968)
- [Plant Extracts co-treated with Resveratrol] results in decreased expression of IL20RA mRNA (PMID 23557933)
- [Plant Extracts co-treated with Resveratrol] results in decreased expression of IL23A mRNA (PMID 23557933)
- [Plant Extracts co-treated with Resveratrol] results in decreased expression of IL24 mRNA (PMID 23557933)
- [Plant Extracts co-treated with Resveratrol] results in increased expression of IL27RA mRNA (PMID 23557933)
- sodium arsenite affects the reaction [Plant Extracts results in increased expression of IL2RA mRNA] (PMID 21281968)
- [Plant Extracts co-treated with Resveratrol] results in decreased expression of IL2RG mRNA (PMID 23557933)
- [Plant Extracts co-treated with Resveratrol] results in decreased expression of IL3 mRNA (PMID 23557933)
- [Plant Extracts co-treated with Resveratrol] results in decreased expression of IL31 mRNA (PMID 23557933)
- [Plant Extracts results in increased abundance of Cannabinoids] inhibits the reaction [TNF protein results in increased expression of IL33 mRNA] (PMID 31250491)
- [Plant Extracts co-treated with Resveratrol] results in decreased expression of IL34 mRNA (PMID 23557933)
- [Plant Extracts co-treated with Resveratrol] results in decreased expression of IL36B mRNA (PMID 23557933)
- Plant Extracts affects the reaction [Lipopolysaccharides affects the expression of IL36G mRNA] (PMID 28070326)
- [Plant Extracts co-treated with Resveratrol] results in decreased expression of IL36G mRNA (PMID 23557933)
- [Plant Extracts co-treated with Resveratrol] results in decreased expression of IL36RN mRNA (PMID 23557933)
- Plant Extracts inhibits the reaction [Diethylhexyl Phthalate results in increased expression of IL4 mRNA] (PMID 20082445)
- Plant Extracts inhibits the reaction [Lipopolysaccharides results in decreased expression of IL4 mRNA] (PMID 37664926)
- Plant Extracts inhibits the reaction [Lipopolysaccharides results in decreased secretion of IL4 protein] (PMID 37664926)
- [Plant Extracts results in increased abundance of Cannabinoids] inhibits the reaction [TNF protein results in decreased expression of IL5 mRNA] (PMID 31250491)
- NR3C1 protein promotes the reaction [Plant Extracts inhibits the reaction [TNF protein results in increased expression of IL6 mRNA]] (PMID 16243974)
- Plant Extracts affects the reaction [Lipopolysaccharides affects the expression of IL6 mRNA] (PMID 28070326)
- [Plant Extracts co-treated with Resveratrol] results in decreased expression of IL6 protein (PMID 23557933)
- Plant Extracts inhibits the reaction [Lipopolysaccharides results in increased expression of IL6 mRNA] (PMID 37664926)
- Plant Extracts inhibits the reaction [Lipopolysaccharides results in increased expression of IL6 protein] (PMID 21840424)
- Plant Extracts inhibits the reaction [Lipopolysaccharides results in increased secretion of IL6 protein] (PMID 29217270)
- Plant Extracts inhibits the reaction [[Tetradecanoylphorbol Acetate co-treated with Calcimycin] results in increased expression of IL6 mRNA] (PMID 19118619, 19665545)
- Plant Extracts inhibits the reaction [[Tetradecanoylphorbol Acetate co-treated with Calcimycin] results in increased secretion of IL6 protein] (PMID 19118619, 19665545)
- Plant Extracts inhibits the reaction [TNF protein results in increased expression of IL6 mRNA] (PMID 16243974)
- [Plant Extracts results in increased abundance of Cannabinoids] inhibits the reaction [TNF protein results in increased expression of IL6 mRNA] (PMID 31250491)
- tin protoporphyrin IX inhibits the reaction [Plant Extracts inhibits the reaction [Lipopolysaccharides results in increased expression of IL6 protein]] (PMID 21840424)
- [Plant Extracts results in increased abundance of Cannabinoids] inhibits the reaction [TNF protein results in increased expression of IL7 mRNA] (PMID 31250491)
- [Plant Extracts co-treated with Resveratrol] results in decreased expression of IL9 mRNA (PMID 23557933)
- [Plant Extracts co-treated with Resveratrol] results in decreased expression of ILDR2 mRNA (PMID 23557933)
- [Plant Extracts co-treated with Resveratrol] results in increased expression of ILF3 mRNA (PMID 23557933)
- KLF5 protein affects the reaction [Plant Extracts results in increased expression of ILK protein] (PMID 21297082)
- [Plant Extracts co-treated with Resveratrol] results in increased expression of ILKAP mRNA (PMID 23557933)
- [Plant Extracts co-treated with Resveratrol] results in increased expression of IMPACT mRNA (PMID 23557933)
- [Plant Extracts co-treated with Resveratrol] results in decreased expression of INA mRNA (PMID 23557933)
- [Plant Extracts co-treated with Resveratrol] results in decreased expression of INCA1 mRNA (PMID 23557933)
- [Plant Extracts co-treated with Resveratrol] results in decreased expression of INHA mRNA (PMID 23557933)
- [Plant Extracts co-treated with Resveratrol] results in decreased expression of INHBB mRNA (PMID 23557933)
- [Plant Extracts co-treated with Resveratrol] results in increased expression of INIP mRNA (PMID 23557933)
- [Plant Extracts co-treated with Resveratrol] results in increased expression of INPP5A mRNA (PMID 23557933)
- [Plant Extracts co-treated with Resveratrol] results in increased expression of INPP5B mRNA (PMID 23557933)
- [Plant Extracts co-treated with Resveratrol] results in decreased expression of INPP5E mRNA (PMID 23557933)
- Plant Extracts inhibits the reaction [[Glucose affects the susceptibility to INS protein] which affects the uptake of Glucose] (PMID 30914352)
- Plant Extracts inhibits the reaction [INS protein results in decreased expression of IRS1 protein] (PMID 30914352)
- Plant Extracts inhibits the reaction [INS protein results in decreased expression of SLC2A4 protein] (PMID 30914352)
- [Plant Extracts co-treated with Resveratrol] results in decreased expression of INSM1 mRNA (PMID 23557933)
- [Plant Extracts co-treated with Resveratrol] results in decreased expression of INSM2 mRNA (PMID 23557933)
- Plant Extracts inhibits the reaction [Glucose results in decreased expression of INSR protein] (PMID 24262486)
- Plant Extracts inhibits the reaction [Glucose results in decreased expression of INSR protein modified form] (PMID 24262486)
- [Plant Extracts co-treated with Resveratrol] results in decreased expression of INSRR mRNA (PMID 23557933)
- [Plant Extracts co-treated with Resveratrol] results in decreased expression of INSYN2A mRNA (PMID 23557933)
- [Plant Extracts co-treated with Resveratrol] results in increased expression of INTS10 mRNA (PMID 23557933)
- [Plant Extracts co-treated with Resveratrol] results in increased expression of INTS13 mRNA (PMID 23557933)
- [Plant Extracts co-treated with Resveratrol] results in increased expression of INTS14 mRNA (PMID 23557933)
- [Plant Extracts co-treated with Resveratrol] results in increased expression of INTS2 mRNA (PMID 23557933)
- [Plant Extracts co-treated with Resveratrol] results in decreased expression of INTS3 mRNA (PMID 23557933)
- [Plant Extracts co-treated with Resveratrol] results in increased expression of INTS6L mRNA (PMID 23557933)
- [Plant Extracts co-treated with Resveratrol] results in increased expression of IPO11 mRNA (PMID 23557933)
- [Plant Extracts co-treated with Resveratrol] results in increased expression of IPO7 mRNA (PMID 23557933)
- [Plant Extracts co-treated with Resveratrol] results in increased expression of IPO8 mRNA (PMID 23557933)
- [Plant Extracts co-treated with Resveratrol] results in increased expression of IPO9 mRNA (PMID 23557933)
- [Plant Extracts co-treated with Resveratrol] results in increased expression of IPP mRNA (PMID 23557933)
- [Plant Extracts co-treated with Resveratrol] results in increased expression of IQCB1 mRNA (PMID 23557933)
- [Plant Extracts co-treated with Resveratrol] results in decreased expression of IQGAP3 mRNA (PMID 23557933)
- [Plant Extracts co-treated with Resveratrol] results in decreased expression of IQSEC3 mRNA (PMID 23557933)
- [Plant Extracts co-treated with Resveratrol] results in increased expression of IRAG2 mRNA (PMID 23557933)
- Plant Extracts inhibits the reaction [Oxygen deficiency results in increased expression of IRAK1 mRNA] (PMID 23452621)
- Plant Extracts inhibits the reaction [Oxygen deficiency results in increased expression of IRAK2 mRNA] (PMID 23452621)
- [Plant Extracts co-treated with Resveratrol] results in increased expression of IREB2 mRNA (PMID 23557933)
- [Plant Extracts co-treated with Resveratrol] results in decreased expression of IRF2BP1 mRNA (PMID 23557933)
- [Plant Extracts co-treated with Resveratrol] results in increased expression of IRF9 mRNA (PMID 23557933)
- Plant Extracts inhibits the reaction [Glucose results in decreased expression of IRS1 protein] (PMID 24262486)
